Organism: Prochlorococcus marinus subsp. pastoris (strain CCMP1986 / NIES-2087 / MED4)

Sub-pathway: pyridoxine 5'-phosphate from D-erythrose 4-phosphate
Step 5 of 5: Pyridoxine 5'-phosphate synthase, gene pdxJ (PMM1107), UniProt Q7V0Y7, EC 2.6.99.2
  3-amino-2-oxopropyl phosphate + 1-deoxy-D-xylulose 5-phosphate = pyridoxine 5'-phosphate + phosphate + 2 H2O + H(+) [RHEA:15265]
  Location: Cytoplasm
  Evidence for the pathway: by sequence model

Pathway: pyridoxine 5'-phosphate biosynthesis (cofactor biosynthesis) in Prochlorococcus marinus subsp. pastoris (strain CCMP1986 / NIES-2087 / MED4).
